Zeatin biosynthesis in Arabidopsis thaliana
Subsystem of Published model iRS1597, a genome-scale metabolic model of Arabidopsis thaliana. It holds 7 reactions and 14 genes.
The model file names no subsystems; reactions are grouped by the subsystem or pathway that their identifiers have in BiGG, VMH, KEGG or MetaCyc, so a group may be only a fragment of its pathway.

- ATP + Dimethylallyl diphosphate => Diphosphate + Isopentenyladenosine-5'-triphosphate in the cytoplasm. 2-Isopentenyl-diphosphate:ATP delta2-isopentenyltransferase, encoded by IPT6 or IPT1 or IPT8 or IPT7 or IPT3 or IPT4 or IPT5.
- Oxygen + Reduced flavoprotein + Isopentenyladenosine-5'-triphosphate => H2O + Oxidized flavoprotein + trans-Zeatin riboside triphosphate in the cytoplasm. R08053, encoded by CYP735A2 or CYP735A1.
- ADP + Dimethylallyl diphosphate => Diphosphate + Isopentenyladenosine-5'-diphosphate in the cytoplasm. 2-Isopentenyl-diphosphate:ADP delta2-isopentenyltransferase, encoded by IPT6 or IPT1 or IPT8 or IPT7 or IPT3 or IPT4 or IPT5.
- Oxygen + Reduced flavoprotein + Isopentenyladenosine-5'-diphosphate => H2O + Oxidized flavoprotein + trans-Zeatin riboside diphosphate in the cytoplasm. R08054, encoded by CYP735A2 or CYP735A1.
- UDP-glucose + Zeatin => UDP + H+ + trans-Zeatin-7-beta-D-glucoside in the cytoplasm. R08075_c, encoded by UGT76C2 or UGT76C1.
- UDP-glucose + Dihydrozeatin => UDP + H+ + Dihydrozeatin-O-glucoside in the cytoplasm. R08076_c, encoded by UGT85A1 or UGT73C1 or DOGT1.
- Oxygen + Reduced flavoprotein + N6-(delta2-Isopentenyl)-adenosine 5'-monophosphate => H2O + Oxidized flavoprotein + trans-Zeatin riboside monophosphate in the cytoplasm. R08055, encoded by CYP735A2 or CYP735A1.

Genes: IPT6, IPT1, IPT8, IPT7, IPT3, IPT4, IPT5, UGT76C2, UGT76C1, UGT85A1, UGT73C1, DOGT1, CYP735A2, CYP735A1